# gliotoxin/aspirochlorine/mycotoxins biosynthesis cytochrome P450 monooxygenase
KEGG ortholog K21294
Symbol: GLIC, ACLC, ROQR
EC: 1.-.-.-

[Reactions catalysed]
Histidyltryptophyldiketopiperazine <=> Dehydrohistidyltryptophyldiketopiperazine (R12438)
Roquefortine D <=> Roquefortine C (R12440)

[Pathways]
Staurosporine biosynthesis (map00404)
Biosynthesis of secondary metabolites (map01110)

[Cross-references]
COG: COG2124

[References]
Gardiner DM and Howlett BJ. Bioinformatic and expression analysis of the putative gliotoxin biosynthetic gene cluster of Aspergillus fumigatus. FEMS Microbiol Lett 248:241-8 (2005) doi:10.1016/j.femsle.2005.05.046
Chang SL et al. Reconstitution of the early steps of gliotoxin biosynthesis in Aspergillus nidulans reveals the role of the monooxygenase GliC. Bioorg Med Chem Lett 23:2155-7 (2013) doi:10.1016/j.bmcl.2013.01.099
Chankhamjon P et al. Biosynthesis of the halogenated mycotoxin aspirochlorine in koji mold involves a cryptic amino acid conversion. Angew Chem Int Ed Engl 53:13409-13 (2014) doi:10.1002/anie.201407624
